Candidate Homo sapiens genes, from OCR of the figure and alias matching: APOE, MMP9, MTOR, PRKN, SNCA, LRRK2

Caption: Summary of reactive astrocytes involved in pathogenic or risk gene variants of AD, ALS, and PD. Reactive astrocytes carrying APOE ε4 promote Aβ and pTau accumulation in both astrocytes and neurons. Reactive astrocytes with APOE ε4 allele secrete pro-inflammatory factors and damage BBB integrity by upregulating MMP9. Reactive astrocytes with SOD1 mutant increase glutamate secretion and hyperexcitability by dysregulated AMPAR, resulting in ER-mitochondrial impairment and oxidative stress in MNs. α-synuclein accumulation and oxidative stress increase in neurons through damaged ER-mitochondria in reactive astrocytes with PRKN, PINK1, DJ-1, SNCA mutant, and autophagy-lysosomal dysfunctions were found in reactive astrocytes with LRRK2, GBA mutant. AD, Alzheimer’s disease; ALS, amyotrophic lateral sclerosis; PD, Parkinson’s disease; APOE, apolipoprotein E; SOD1, Cu/Zn-superoxide dismutase 1 gene; LRRK2, Leucine-rich repeat kinase 2 gene; SNCA, α-synuclein gene; PRKN, parkin gene; PINK1, PTEN-induced putative kinase 1 gene; GBA, glucocerebrosidase gene; MMP9, matrix metalloproteinase 9; NF-κB, nuclear factor-kappa B; mTOR, mammalian target of rapamycin pathway; SG, stress granules; AMPAR, α-amino-3-hydroxy-5-methyl-4-isoxazole-propionic acid receptor; ER, endoplasmic reticulum; TLR, Toll-like receptor.
Paper: Astrocytes in Neurodegeneration: Inspiration From Genetics. Jingxuan Huang, et al. Front Neurosci. 2022;16:882316. PMC9268899, F1
Pathway figure: Astrocytes in Neurodegeneration: Inspiration From Genetics
